Amaryllidacea alkaloids biosynthesis

26 reactions in ModelSEED biochemistry, ordered through shared intermediates.

1. L-tyrosine carboxy-lyase (tyramine-forming) (rxn00529): H+ + L-Tyrosine => CO2 + Tyramine. EC 4.1.1.25, 4.1.1.28
2. unnamed reaction (rxn41580): Tyramine + Protocatechualdehyde => H2O + H+ + norcraugsodine. EC 4.3.3.-
3. RXN-8871.c (rxn25201): H2O + 4-Coumarate <=> Acetate + p-Hydroxybenzaldehyde. EC 3.5.1.-; dG'0 -0.4 +/- 0.4 kcal/mol (eQuilibrator)
4. RXN-8872.c (rxn25202): O2 + p-Hydroxybenzaldehyde + Reduced-Flavoproteins <=> H2O + H+ + Protocatechualdehyde + Oxidized-Flavoproteins. EC 1.14.14.1
5. unnamed reaction (rxn40965): O2 + Reduced flavin + (10bS, 4aR)-normaritidine <=> 2 H2O + H+ + Crinine + Flavin
6. unnamed reaction (rxn41130): NADP + Norbelladine <=> NADPH + 2 H+ + norcraugsodine. EC 1.4.1.-
7. unnamed reaction (rxn42763): (-)-8-Demethylmaritidine + Acceptor <=> Donor-H2 + (4aS,10bR)-noroxomaritidine
8. unnamed reaction (rxn43410): Acceptor + (10bS, 4aR)-normaritidine <=> Donor-H2 + (4aR,10bS)-noroxomaritidine
9. unnamed reaction (rxn43486): S-Adenosyl-L-methionine + Norbelladine <=> S-Adenosyl-homocysteine + H+ + 4'-O-Methylnorbelladine. EC 2.1.1.336
10. unnamed reaction (rxn43050): O2 + 4'-O-Methylnorbelladine + Reduced flavin <=> 2 H2O + H+ + Flavin + (4aS,10bR)-noroxomaritidine. EC 1.14.19.50
11. unnamed reaction (rxn43889): Acceptor + maritinamine <=> Donor-H2 + (10bR,4aS)-oxomaritinamine
12. unnamed reaction (rxn41895): NADP + (10bR,4aS)-oxomaritinamine <=> NADPH + H+ + (4aS,10bR)-noroxomaritidine
13. unnamed reaction (rxn45496): O2 + (-)-8-Demethylmaritidine + Reduced flavin <=> 2 H2O + H+ + Vittatine + Flavin
14. unnamed reaction (rxn43185): O2 + Vittatine + Reduced flavin <=> H2O + H+ + Flavin + 11-hydroxyvittatine
15. unnamed reaction (rxn45312): S-Adenosyl-L-methionine + 11-hydroxyvittatine <=> S-Adenosyl-homocysteine + H+ + hemanthamine
16. unnamed reaction (rxn48183): Acceptor + elwesine <=> Donor-H2 + (10bS,4aR)-oxomaritinamine
17. unnamed reaction (rxn42520): NADP + (10bS,4aR)-oxomaritinamine <=> NADPH + H+ + (4aR,10bS)-noroxomaritidine
18. S-adenosyl-L-homocysteine:Norgalanthamine N-methyltransferase (rxn12087): S-Adenosyl-L-methionine + Norgalanthamine <=> S-Adenosyl-homocysteine + H+ + Galantamine. EC 2.1.1.-
19. unnamed reaction (rxn42233): O2 + p-Hydroxybenzaldehyde + Reduced flavin <=> H2O + H+ + Flavin + Protocatechualdehyde
20. unnamed reaction (rxn42351): NADPH + O2 + H+ + Caranine => H2O + NADP + Lycorine
21. unnamed reaction (rxn44775): O2 + 4'-O-Methylnorbelladine + Reduced flavin <=> 2 H2O + H+ + Flavin + N-Demethylnarwedine
22. unnamed reaction (rxn47048): N-Demethylnarwedine + Donor-H2 <=> Norgalanthamine + Acceptor
23. unnamed reaction (rxn44993): O2 + Reduced flavin + (1S,15R,16S)-4-methoxy-9-azatetracyclo[7.6.1.02,7.012,16]hexadeca-2,4,6,12-tetraene-5,15-diol <=> 2 H2O + H+ + Caranine + Flavin
24. unnamed reaction (rxn46057): O2 + 4'-O-Methylnorbelladine + Reduced flavin <=> 2 H2O + H+ + Flavin + noroxopluviine
25. unnamed reaction (rxn47293): Donor-H2 + noroxopluviine <=> Acceptor + (1S,15R,16S)-4-methoxy-9-azatetracyclo[7.6.1.02,7.012,16]hexadeca-2,4,6,12-tetraene-5,15-diol
26. unnamed reaction (rxn47764): O2 + 4'-O-Methylnorbelladine + Reduced flavin <=> 2 H2O + H+ + Flavin + (4aR,10bS)-noroxomaritidine

Classes: Alkaloid Biosynthesis; Nitrogen-Containing Secondary Compound Biosynthesis; Secondary Metabolite Biosynthesis